hsd17b3, hydroxysteroid (17-beta) dehydrogenase 3 (Danio rerio)
============================================================

Lipid-related gene in the LIPID MAPS Proteome Database (LMP011657). Gene ID 393335. UniProt Q7T396.

Synonyms: zgc:64019
Similarity: Belongs to the short-chain dehydrogenases/reductases (SDR) family.
GO function: oxidoreductase activity (IEA)
Domains: Glucose/ribitol dehydrogenase; NAD(P)-binding domain; Short-chain dehydrogenase/reductase SDR; Short-chain dehydrogenase/reductase, conserved site